Mathematical modelling of calcium homeostasis in yeast cells (CellML model)

Publication: PMID 16445978

In eukaryotic cells calcium functions as a ubiquitous intracellular messenger, capable of translating extracellular influences into physiological responses such as muscle contraction or cell division. In yeast cells (Saccharomyces cerevisiae a steady cytosolic calcium concentration is maintained within the range of 50-200 nM. The mechanisms underlying this calcium homeostasis involve the transfer and storage of calcium in various different intracellular compartments, including the vacuoles, endoplasmic reticulum (ER) and the Golgi apparatus, via membrane transport proteins, including pumps and channels.
Under normal conditions, extracellular calcium enters the cytosol through an unknown Channel X (yet to be identified). Cytosolic calcium can be then pumped into the ER and Golgi through a membrane protein called Pmrlp, and into the vacuole via two membrane proteins called Pmc1p and Vcx1p. Under the abnormal condition of extracellular hypertonic shock, the vacuoles can release calcium into cytosol through Yvclp. Expression of the genes for these three membrane proteins, namely Pmc1, Pmr1 and Vcx1, is regulated by calcineurin, which in turn is activated by a calcium-calmodulin complex. Calmodulin is a cytosolic calcium-binding protein which in its bound form can activate target proteins such as calcineurin. Activated calcineurin dephosphorylates the transcription factor Crz1p, promoting its translocation into the nucleus where it regulates the transcription of genes such as Pmc1 and Pmr1.
Although it is known that plant cells can secrete excess cytosolic calcium into the extracellular matrix through plasma membrane pumps and exchangers, no such membrane proteins have been identified in yeast cells. Never the less, calcium efflux from yeast cells has been observed, and it's believed that this occurs through exocytosis: Ca2+ in the ER/Golgi is packaged within secretory vesicles which will diffuse through the cytosol and will fuse with the plasma membrane to release their contents into the environment.
In their 2006 paper, Jiangjun Cui and Jaap Kaandorp present the first preliminary mathematical model of calcium homeostasis in yeast cells (see the figure below). The model parameters are based on experimental data, and it is hoped the results from model simulations will be used to inform the design of future experiments, will the ultimate aim of improving our understanding of the mechanisms underlying calcium homeostasis.
The complete original paper reference is cited below:
Mathematical modeling of calcium homeostasis in yeast cells, Jiangjun Cui and Jaap A. Kaandorp, 2006, Cell Calcium , 39, 337-348. (A Full text (HTML) and PDF versions of the article are available to subscribers of Cell Calcium.) PubMed ID: 16445978

Component m
  values: m = 0 micromolar, kM_plus = 500 fourth order rate constant, kM_minus = 100 first order rate constant, CaMtotal = 25 micromolar
  d(m)/dtime = kM_plus * (CaMtotal - m) * x^3 - kM_minus * m
Component z
  values: z = 1e-08 micromolar, kN_plus = 5 second order rate constant, kN_minus = 5 first order rate constant, CaNtotal = 25 micromolar
  d(z)/dtime = kN_plus * (CaNtotal - z) * m - kN_minus * z
Component h
  values: h = 0, d = 0.4 first order rate constant, f = 0.1 first order rate constant
  d(h)/dtime = d * phi * 1 / z * (1 - h) - f * (1 - phi * 1 / z) * h
Component phi
  phi = 1 / (1 + L0 * ((lamda * y)^(N + 1) - 1) / ((lamda * y - 1) * (y - 1) / (y^(N + 1) - 1)))
Component psi
  psi = (1 + L0) / ((y^(N + 1) - 1) / (y - 1) + L0 * ((lamda * y)^(N + 1) - 1) / (lamda * y - 1))
Component x
  values: x = 0 micromolar, Vx = 1000 flux, Kx = 500 micromolar, V1 = 30000 flux, K1 = 4.3 micromolar, V2 = 100 flux, K2 = 0.1 micromolar, V3 = 10000 flux, K3 = 100 micromolar, kc = 10, alpha = 0.006 first order rate constant, Caex = 1 micromolar
  d(x)/dtime = Vx * Caex / (Kx + Caex) - (h * psi * 1 / z * V1 * x / (K1 + x) + h * psi * 1 / z * V2 * x / (K2 + x) + 1 / (1 + kc * z) * V3 * x / (K3 + x) + alpha * x)
Component model_parameters
  values: N = 13, lamda = 5
  L0 = 10^(-N / 2)
  y = 1 / z